A glycan

Properties:
Mass: 1299.2 (Asn)
Composition: (GlcNAc)4 (Man)3 (Asn)1

Reactions:
UDP-N-acetyl-D-glucosamine + G00014 <=> UDP + G00015 (R05985, EC 2.4.1.143)
UDP-N-acetyl-D-glucosamine + G00015 <=> UDP + G00019 (R05986, EC 2.4.1.144)
UDP-N-acetyl-D-glucosamine + G00015 <=> UDP + G00020 (R05987, EC 2.4.1.145)
GDP-L-fucose + G00015 <=> GDP + Core fucose (R05988, EC 2.4.1.68)
GDP-L-fucose + G00015 <=> GDP + G00178 (R06015, EC 2.4.1.214)
UDP-D-xylose + G00015 <=> UDP + G00179 (R06016, EC 2.4.2.38)
UDP-N-acetyl-D-glucosamine + G00015 <=> UDP + G10818 (R07622, EC 2.4.1.-)
UDP-N-acetyl-D-glucosamine + G00015 <=> UDP + G13030 (R07623, EC 2.4.1.-)

Pathways:
N-Glycan biosynthesis (map00510)
Various types of N-glycan biosynthesis (map00513)
Metabolic pathways (map01100)

Modules:
N-glycan biosynthesis, complex type (M00075)

Orthologs:
glycoprotein 6-alpha-L-fucosyltransferase [EC:2.4.1.68] (K00717)
alpha-1,6-mannosyl-glycoprotein beta-1,2-N-acetylglucosaminyltransferase [EC:2.4.1.143] (K00736)
beta-1,4-mannosyl-glycoprotein beta-1,4-N-acetylglucosaminyltransferase [EC:2.4.1.144] (K00737)
alpha-1,3-mannosylglycoprotein beta-1,4-N-acetylglucosaminyltransferase A/B [EC:2.4.1.145] (K00738)

This glycan is (GlcNAc)4 (Man)3 (Asn)1.
KEGG glycan G00015

Cross-references:
CCSD:  1277 4334 5054 6260 7021 7574 7576 7577 7578 7581 7582 12769
12789 26076 30027 31284 34934 35053 35728 38433 38550 43244
43555 45025 8108 44538 4624
GlycomeDB: 1857
JCGGDB: JCGG-STR009224

References:
Mandal TK and Mukhopadhyay C. Effect of glycosylation on structure and dynamics of MHC class I glycoprotein: a molecular dynamics study. PMID:11343276
Saba JA et al. A study of immunoglobulin G glycosylation in monoclonal and polyclonal species by electrospray and matrix-assisted laser desorption/ionization mass spectrometry. Anal Biochem 305:16-31 (2002) PMID:12018942
Noda K et al. Relationship between elevated FX expression and increased production of GDP-L-fucose, a common donor substrate for fucosylation in human hepatocellular carcinoma and hepatoma cell lines. Cancer Res 63:6282-9 (2003) PMID:14559815
